References for The Sterol-regulated Lysoplasmalogenase (TMEM68) Family (TC 9.B.446)

van Wouw, S.A.E., M. van den Berg, M. El Ouraoui, A. Meurs, J. Kingma, R. Ottenhoff, M. Loix, M.A. Hoeksema, K. Prange, G. Pasterkamp, J.J.A. Hendriks, J.F.J. Bogie, J.B. van Klinken, F.M. Vaz, A. Jongejan, M.P.J. de Winther, and N. Zelcer. (2022). Sterol-regulated transmembrane protein TMEM86a couples LXR signaling to regulation of lysoplasmalogens in macrophages. J Lipid Res 100325. [Epub: Ahead of Print]
Wang, Y., F. Zeng, Z. Zhao, L. He, X. He, H. Pang, F. Huang, and P. Chang. (2023). Transmembrane Protein 68 Functions as an MGAT and DGAT Enzyme for Triacylglycerol Biosynthesis. Int J Mol Sci 24:.